Regulated entity: LBX1
Type: protein
Organism: Homo sapiens
Identifier: P52954
Protein name: Transcription factor LBX1

Curated causal relations that act on it:
1. SKOR1 (SKI family transcriptional corepressor 1) down-regulates the activity of LBX1 by binding.
  Evidence (PMID 15528197; Homo sapiens, HEK-293 cell): Furthermore, Corl1 interacted with Lbx1 and cooperatively repressed transcription, suggesting that it acts as a transcriptional corepressor for Lbx1 in regulating cell fate determination in the dorsal spinal cord.